RHEA:25013: N,N-dihydroxy-L-tryptophan + H(+) = (E)-(indol-3-yl)acetaldehyde oxime + CO2 + H2O

Left side:
- N,N-dihydroxy-L-tryptophan [N,N-dihydroxy-L-tryptophanate]: CHEBI:58729; formula C11H11N2O4, charge -1; SMILES O=C([O-])[C@H](Cc1c[nH]c2ccccc12)N(O)O
- H(+) [hydron]: CHEBI:15378; formula H, charge 1; SMILES [H+]
Right side:
- (E)-(indol-3-yl)acetaldehyde oxime [(E)-indol-3-ylacetaldehyde oxime]: CHEBI:17545; formula C10H10N2O, charge 0; SMILES O/N=C/Cc1c[nH]c2ccccc12
- CO2 [carbon dioxide]: CHEBI:16526; formula CO2, charge 0; SMILES O=C=O
- H2O [water]: CHEBI:15377; formula H2O, charge 0; SMILES O
Reaction SMILES (left to right): O=C([O-])[C@H](CC1=CNC2=C1C=CC=C2)N(O)O.[H+]>>O/N=C/CC1=CNC2=C1/C=C\C=C/2.O=C=O.[H]O[H]
Status: approved, chemically balanced.
Cross-references: MetaCyc RXN-12063; KEGG R09585
Comment: RHEA:25013 part of RHEA:33279

Literature: PMID:10922360
